Caption: What regulates the regulators? Six steps from global gene regulation to infection and antibiotic tolerance. (a) A selection of well-characterized global transcriptional regulators that directly regulate the expression of the las and rhl QS systems. (b) The three main branches of QS regulators all regulate their own signal production through an autofeedback mechanism that results in the upregulation of their respective AI signals, as shown in (c). There is an extensive interplay between the three QS pathways. PqsE is colored light purple, distinct from the rest of the PQS pathway, because of its role outside of the biosynthesis of PQS related to regulating RhlR function. (c) The three main AI signals that bind to their cognate receptors in (b). HHQ, the precursor to PQS synthesis is shown because it can also act as an activator of PqsR. (d) Downstream regulators may or may not be QS regulated, but they exert their influence on QS by repressing the activation of QS through transcriptional regulation or binding to the receptors to disrupt their activation. (e) The totality of the regulation shown in a-d manifests itself in the timely expression of QS-dependent public goods. For simplicity, we highlight only the genes discussed in this review. (f) A summary of the effects each of the QS-dependent public goods has during host infection. Red bars indicate transcriptional repression. Green arrows indicate transcriptional activation. Blue arrows indicate AI production and binding. Orange bars and arrows indicate protein-protein interactions that result in activation and repression, respectively. Dotted green lines indicate indirect transcriptional activation.
Paper: Resistance Is Not Futile: The Role of Quorum Sensing Plasticity in Pseudomonas aeruginosa Infections and Its Link to Intrinsic Mechanisms of Antibiotic Resistance. Kayla A. Simanek, et al. Microorganisms. 2022 Jun;10(6):1247. PMC9228389, F1
Pathway figure: Resistance Is Not Futile: The Role of Quorum Sensing Plasticity in Pseudomonas aeruginosa Infections and Its Link to Intrinsic Mechanisms of Antibiotic Resistance
